Pathway figure: Chemical Induction of Trophoblast Hypoxia by Cobalt Chloride Leads to Increased Expression of DDIT3
Paper: Chemical Induction of Trophoblast Hypoxia by Cobalt Chloride Leads to Increased Expression of DDIT3. E. N. Knyazev, et al. Dokl Biochem Biophys. 2021;499(1):251-256. PMC8382627, F2

Caption: Signaling pathway of the unfolded protein response during simulation of hypoxia with CoCl2. Unfolded proteins in the endoplasmic reticulum (ER) bind to the BiP protein, which releases the PERK, IRE1α, and ATF6 proteins. All three branches of this pathway are aimed at compensating for endoplasmic stress; however, upon failure of adaptation, they increase the expression of the proapoptotic transcription factor CHOP.
